Peptidoglycan recycling in Vibrio vulnificus (strain YJ016)

Class: Cell wall biogenesis

Member: Anhydro-N-acetylmuramic acid kinase, gene anmK (VV0699), UniProt Q7MNL7, EC 2.7.1.170
  1,6-anhydro-N-acetyl-beta-muramate + ATP + H2O = N-acetyl-D-muramate 6-phosphate + ADP + H(+) [RHEA:24952]
  Function: Catalyzes the specific phosphorylation of 1,6-anhydro-N-acetylmuramic acid (anhMurNAc) with the simultaneous cleavage of the 1,6-anhydro ring, generating MurNAc-6-P. Is required for the utilization of anhMurNAc either imported from the medium or derived from its own cell wall murein, and thus plays a role in cell wall recycling.
  Evidence for the pathway: by sequence model
Member: N-acetylmuramic acid 6-phosphate etherase, gene murQ (VVA1667), UniProt Q7MBS3, EC 4.2.1.126
  N-acetyl-D-muramate 6-phosphate + H2O = N-acetyl-D-glucosamine 6-phosphate + (R)-lactate [RHEA:26410]
  Function: Specifically catalyzes the cleavage of the D-lactyl ether substituent of MurNAc 6-phosphate, producing GlcNAc 6-phosphate and D-lactate. Together with AnmK, is also required for the utilization of anhydro-N-acetylmuramic acid (anhMurNAc) either imported from the medium or derived from its own cell wall murein, and thus plays a role in cell wall recycling.
  Evidence for the pathway: by sequence model
Member: N-acetyl-D-glucosamine kinase, gene nagK (VV1719), UniProt Q7MKQ9, EC 2.7.1.59
  N-acetyl-D-glucosamine + ATP = N-acetyl-D-glucosamine 6-phosphate + ADP + H(+) [RHEA:17417]
  Evidence for the pathway: by sequence model
